The General Secretory Pathway (Sec) Family (TC 3.A.5) (part 2 of 2)

Transporter Classification Database family. Class 3: Primary Active Transporters; subclass 3.A: P-P-bond-hydrolysis-driven transporters. Superfamily: Ankyrin Repeat Domain-containing (Ank) Superfamily.

During the biogenesis of hydrophobic inner membrane proteins in E. coli, at least three mechanistically different modes of integration can be distinguished as follows: (i) signal recognition particle (SRP) (comprising Ffh and 4.5 S RNA) and SR (SRP receptor FtsY)-dependent targeting to the SecYEG translocon; (ii) SRP/SR- and SecYEG-dependent integration assisted by the translocation ATPase SecA to translocate hydrophilic domains of composite membrane proteins; and (iii) SRP- and Sec-independent integration of several small membrane proteins or subdomains thereof. Some soluble secreted protein lacking signal sequences are translocated into the periplasm by a SRP-dependent pathway (Ren et al., 2007). TMSs of nascent proteins adopt their native topological arrangement with the N-terminus of the first TMS (TMS1) oriented to the outside (type I) or the inside (type II) of the cell. Mercier et al. 2020 studied TM1 topogenesis during ongoing translation in a bacterial in vitro system. They found that TMS1 of the type I protein LepB reaches the translocon immediately upon emerging from the ribosome. In contrast, the type II protein EmrD requires a longer nascent chain before TM1 reaches the translocon and adopts its topology by looping inside the ribosomal peptide exit tunnel. Looping presumably is mediated by interactions between positive charges at the N-terminus of TMS1 and negative charges in the tunnel wall. Early TMS1 inversion is abrogated by charge reversal at the N-terminus. Kinetic analysis also showed that co-translational membrane insertion of TMS1 is intrinsically rapid and rate-limited by translation. Thus, the ribosome plays an important role in membrane protein topogenesis (Mercier et al. 2020).

In E. coli, the 27-aa YohP protein with one TMS (C1P609) and the 33-aa YkgR, also with one TMS (C1P5Z8), are recognized by the signal recognition particle (SRP; Ffh + 4.5 S RNA). In contrast to the canonical cotranslational recognition by SRP, SRP was found to bind to YohP posttranslationally. SRP and its receptor FtsY are essential for the posttranslational membrane insertion of YohP by either the SecYEG translocon or by the YidC insertase (Steinberg et al. 2020). The yohP mRNA localized preferentially and translation-independently to the bacterial membrane in vivo. Thus, YohP engages a unique SRP-dependent posttranslational insertion pathway that is likely preceded by an mRNA targeting step.

In contrast to the original idea of a spontaneous process, the integration of those small SRP- and Sec-independent membrane proteins depends on the inner membrane YidC protein (2.A.9.3.1). It has been proposed that in these cases, YidC fulfils the function of an 'insertase' on its own. In addition to this essential function, YidC seems to play a role as a membrane chaperone for more complex membrane proteins by assisting in the release of transmembrane helices from the SecYEG translocon, in helix packing, and in the proper folding of polytopic membrane proteins. Guna and Hegde 2018 discuss the growing assortment of cytosolic and membrane-embedded TMS-recognition factors, the pathways within which they operate, and mechanistic principles of recognition.

E. coli synthesize over 60 small proteins of less than 50 amino acids with 65% containing a single predicted TMS domain (Fontaine et al., 2011). Examples of both N(in)-C(out) and N(out)-C(in) orientations were found in assays of topology-reporter fusions, but three of nine tested proteins display dual topology. The positive inside rule applies. Membrane insertion is generally dependent on the Sec and YidC proteins.

The mechanism of integration of the polytopic E. coli membrane protein mannitol permease (MtlA) involves targeting to the inner membrane by SRP/SR, followed by its co-translational integration into the lipid bilayer via the SecYEG translocon. SecA and SecG are dispensable in accordance with the fact that MtlA possesses no large periplasmic regions. Nascent MtlA chains efficiently cross-link to YidC. The minimal integration machinery consists of SecYEG and a novel integration-stimulating factor in the inner membrane of E. coli. This factor, which also stimulated the integration of the M13 procoat protein in the absence of any other protein if spontaneous integration was prevented is a lipid A-derived compound (Nishiyama et al., 2006).

E. coli SRP targets membrane proteins into the inner membrane after binding translating ribosomes. When a signal sequence emerges, SRP binds tightly, allowing the SRP receptor to lock on. This assembly delivers the ribosome-nascent chain complex to the protein translocation machinery in the membrane. A 16 Å structure of the Escherichia coli SRP in complex with a translating E. coli ribosome containing a nascent chain with a transmembrane helix anchor reveals the regions that are involved in complex formation, provide insight into the conformation of SRP on the ribosome and indicate the conformational changes that accompany high-affinity SRP binding to ribosome nascent chain complexes upon recognition of the signal sequence (Schaffitzel et al., 2006).

The signal sequences of two surface proteins in Streptococcus pyogenes, M protein and protein F (PrtF), direct secretion to different subcellular regions (Carlsson et al., 2006). The signal sequence of M protein promotes secretion at the division septum, whereas that of PrtF preferentially promotes secretion at the old septum. Thus, a signal sequence may contain information that directs the secretion of a protein to one subcellular region, in addition to its classical role in promoting secretion. An increased level of complexity in protein translocation is suggested (Carlsson et al., 2006).

The Gram-positive pathogen Streptococcus pyogenes secretes proteins through the ExPortal, a unique single microdomain of the cellular membrane specialized to contain the Sec translocons (Rosch and Caparon, 2005). It has been proposed that the ExPortal functions as an organelle to promote the biogenesis of secreted proteins by coordinating interactions between nascent unfolded secretory proteins and membrane-associated chaperones. HtrA (DegP), a surface anchored accessory factor, is required for maturation of the secreted SpeB cysteine protease, localized exclusively to the ExPortal. Furthermore, the ATP synthase β subunit is not localized to the ExPortal, suggesting that retention is likely restricted to a specific subset of exported proteins. Mutations that disrupted the anchoring, but not the protease activity of HtrA, also altered the maturation kinetics of SpeB, demonstrating that localization to the ExPortal is important for HtrA function. The ExPortal provides a mechanism by which Gram-positive bacteria coordinate protein secretion and subsequent biogenesis in the absence of a specialized protein-folding compartment.

A decisive step in the biosynthesis of many proteins is their partial or complete translocation across the eukaryotic endoplasmic reticulum membrane or the prokaryotic plasma membrane. Most of these proteins are translocated through a protein-conducting channel that is formed by a conserved, heterotrimeric membrane-protein complex, the Sec61 or SecY complex. Depending on channel binding partners, polypeptides are moved by different mechanisms; (1) the polypeptide chain is transferred directly into the channel by the translating ribosome, (2) a ratcheting mechanism is used by the endoplasmic reticulum chaperone BiP, and (3) a pushing mechanism is used by the bacterial ATPase SecA. Structural, genetic and biochemical data suggest how the channel opens across the membrane, releases hydrophobic segments of membrane proteins laterally into lapid bilayer, and maintains the membrane barrier for small molecules (Rapoport, 2007). The lateral translocon gate in Sec61 is formed by four TMSs (TM2, TM3, TM7, and TM8) (Trueman et al., 2011).

The Sec secretory pathway functions in transport of proteins across the cytoplasmic membrane. Then a membrane-anchored periplasmic chaperone, PpiD, accepts the translated substrate protein from the SecYEG channel and folds it (Antonoaea et al., 2008). A distinct protein complex, termed the main terminal branch (MTB; TC #3.A.15), is responsible for exoprotein secretion across the outer membrane of a wide variety of Gram-negative bacteria.

The general secretory system of E. coli translocates polypeptides that are devoid of stable tertiary structure; precursors must be bound by components of the export apparatus before they fold. In some cases, the nonnative precursor can be captured directly by SecA, but often, SecB, a cytosolic chaperone (molar mass, 69 kDa), first interacts with the ligand. Subsequently, a ternary complex is formed by binding SecA. SecA has high affinity for SecY, and the precursor is delivered to the translocon at the membrane. When SecA, carrying a precursor binds the translocon, its ATPase activity is stimulated to couple the energy of hydrolysis to mechanical work which moves the precursor through the channel. In vivo, once the process has been started, translocation can be completed by the energy of protonmotive force (Cooper et al., 2008).

Movement of the precursor through the channel occurs in multiple, successive steps while SecA undergoes cycles of binding and hydrolysis of ATP. The transduction of the chemical energy to mechanical work involves conformational changes in SecA. Copper et al. 2008 provided a detailed description of the interactions between the binding partners and the molecular movements that result from such interactions. Signal peptides are allosteric activators of the protein translocase (Gouridis et al., 2009). The Sec61 complex (SecY complex in prokaryotes) provides a ribosome docking site, houses a channel across the membrane, and contains a lateral gate that opens toward the lipid bilayer. Model multipass proteins can be stitched into the membrane by iteratively using Sec61's lateral gate for TMS insertion and its central pore for translocation of flanking domains. Native multipass proteins, with their diverse TMSs and complex topologies, often rely on members of the Oxa1/YidC family of translocation factors, the PAT complex chaperone, and other poorly understood factors. Smalinskaitė and Hegde 2022 discussed the mechanisms of TMS insertion, highlight the limitations of an iterative insertion model, and propose a new hypothesis for multipass membrane protein biogenesis based on recent findings.

The SecA ATPase forms a functional complex with the protein-conducting SecY channel to translocate polypeptides across the bacterial cell membrane. SecA recognizes the translocation substrate and catalyzes its unidirectional movement through the SecY channel. The crystal structure of the Thermotoga maritima SecA-SecYEG complex showed the ATPase in a conformation where the nucleotide-binding domains (NBDs) have closed around a bound ADP-BeFx complex, and SecA's polypeptide-binding clamp is shut. Zimmer and Rapoport (2009) presented the crystal structure of T. maritima SecA in its ADP-bound form at 3.1 A resolution. SecA alone has a different conformation in which the nucleotide-binding pocket between NBD1 and NBD2 is open and the preprotein cross-linking domain has rotated away from both NBDs, thereby opening the polypeptide-binding clamp. They also determined a structure of the Bacillus subtilis SecA in complex with a peptide at 2.5 A resolution. This structure showed that the peptide augments the highly conserved beta-sheet at the back of the clamp. These structures suggest a mechanism by which ATP hydrolysis can lead to polypeptide translocation (Zimmer and Rapoport, 2009).

The transmembrane domains in a membrane protein must be recognized and correctly oriented before their insertion into the lipid bilayer (Shao and Hegde, 2011). Devaraneni et al. (2011) generated 'snapshots' at different stages of membrane protein biogenesis, revealing a dynamic set of steps that imply an unexpectedly flexible membrane insertion machinery. Four tightly coupled and mechanistically distinct steps: (1) head-first insertion into Sec61α, (2) nascent chain accumulation within the ribosome-Sec61 translocon complex (RTC), (3) inversion from type I to type II topology, and (4) stable translocation of C-terminal flanking residues. Progression through each stage is induced by incremental increases in chain length and involves abrupt changes in the molecular environment of the SA. A canonical type II signal anchor (SA) inversion deviates from a type I SA at an unstable intermediate whose topology is controlled by dynamic interactions between the ribosome and translocon. Thus, the RTC coordinates SA topogenesis within a protected environment via sequential energetic transitions of the TM segment (Devaraneni et al., 2011).

Proteolytic cleavage of proteins that are permanently or transiently associated with the cytoplasmic membrane is crucially important for a wide range of essential processes in bacteria. This applies to the secretion of proteins and to membrane protein quality control. The responsible membrane proteases include signal peptidases, signal peptide hydrolases, FtsH, the rhomboid protease GlpG, and the site 1 protease DegS in E.coli. These enzymes employ very different mechanisms to cleave substrates at the cytoplasmic and extracytoplasmic membrane surfaces or within the plane of the membrane. Dalbey et al. 2012 describe the different ways that bacterial membrane proteases degrade their substrates, emphasizing the catalytic mechanisms of substrate delivery to the respective active sites.

Protein translocation across the bacterial membrane, mediated by the secretory translocon SecYEG and the SecA ATPase, is enhanced by the proton motive force and membrane-integrated SecDF, which associates with SecYEG. The role of RND family (TC# 2.A.6) member, SecDF, has been shown to function in late stages of protein secretion and membrane protein biogenesis. Tsukazaki et al. (2011) determined the crystal structure of Thermus thermophilus SecDF TC# 2.A.6.4.3) at 3.3 Å resolution, revealing a pseudo-symmetrical, 12-helix transmembrane domain belonging to the RND superfamily and two major periplasmic domains, P1 and P4. Higher-resolution analysis of the periplasmic domains suggested that P1, which binds an unfolded protein, undergoes functionally important conformational changes. In vitro analyses identified an ATP-independent step of protein translocation that requires both SecDF and the proton motive force. Electrophysiological analyses revealed that SecDF conducts protons in a manner dependent on pH and the presence of an unfolded protein, with conserved Asp and Arg residues at the transmembrane interface between SecD and SecF playing essential roles in the movements of protons and preproteins. Therefore, Tsukazaki et al. (2011) proposed that SecDF functions as a membrane-integrated chaperone, powered by proton motive force, to achieve ATP-independent protein translocation.

SecA alone can promote protein translocation and ion-channel activity in liposomes, but SecYEG increases efficiency as well as signal peptide specificity. Further, Hsieh et al. (2013) reported that SecDF·YajC further increase translocation and ion-channel activity. These activities of reconstituted SecA-SecYEG-SecDF·YajC-liposome are almost the same as those of native membranes. An additional ancillary subunit of the Sec translocon is YfgM (P76576) which co-purifies with both PpiD (P0ADY1) and the SecYEG translocon after immunoprecipitation and blue native/SDS-PAGE. Phenotypic analyses of strains lacking yfgM suggest that the physiological role of YfgM in the cell overlaps with the periplasmic chaperones SurA and Skp. Götzke et al. 2014 proposed a role for YfgM in mediating the trafficking of proteins from the Sec translocon to the periplasmic chaperone network that contains SurA, Skp, DegP, PpiD, and FkpA.

The translocon-associated protein (TRAP) complex is an integral component of the translocon, assisting the Sec61 protein-conducting channel by regulating signal sequence and transmembrane helix insertion in a substrate-dependent manner. Pfeffer et al. 2017 used cryo-electron tomography (CET) to study the structure of the native translocon in evolutionarily divergent organisms and disease-linked TRAP mutant fibroblasts from human patients. The structural differences detected by subtomogram analysis formed a basis for dissecting the molecular organization of the TRAP complex. Pfeffer et al. 2017 assigned positions to the four TRAP subunits within the complex, providing insights into their individual functions. The revealed molecular architecture of a central translocon component sheds light on the role of TRAP in human congenital disorders of glycosylation.

Protein folding during membrane translocation has been studied using a single-molecule method to characterize the folded state of individual proteins after membrane translocation, by monitoring the ionic current passing through the pore (Feng et al. 2020). Thioredoxin was tagged with biotinylated oligonucleotides. Under an electric potential, one of the oligonucleotides is pulled through an α-hemolysin nanopore driving the protein unfolding and translocation. The protein was trapped in the nanopore as a rotaxane-like complex using streptavidin stoppers. The protein was subjected to cycles of unfolding-translocation-refolding, switching the voltage polarity.

The bacterial Sec system has been studied and reviewed revealing details of allosteric activation, conformational transition of SecYEG from the closed to the open state, and driving forces of protein transport. Binding of SecA (in the ATP-bound state) and the protein signal sequence leads to a transmembrane helix rearrangment that weakens contacts inside the hydrophobic core of SecYEG and provides a driving force for plug opening (Sobakinskaya and Müh 2024). The conformational transitions are enabled by a delicate interplay between hydrophobic forces on one side and PEES (proton motive force, external - due to binding with the translocation partners - entropic, and solvent-induced) on the other side. In the open state, SecYEG still provides a barrier for bulky residues that contribute to the driving forces of transport. Other important contributions come from SecA and the membrane potential acting in different stages of protein transport to guarantee a nearly constant driving force. Given that the different forces act on different types of residues, the suggested mechanisms taken together provide a directional motion for any substrate, thereby maximizing the efficiency of the Sec machinery (Sobakinskaya and Müh 2024).

Unrelated small-molecule natural products and synthetic compounds inhibit protein secretion via the Sec61 complex with differential effects for different substrates or for Sec61 from different organisms. Gérard et al. 2020 determined the structure of mammalian Sec61 inhibited by the Mycobacterium ulcerans exotoxin, mycolactone, via cryo-EM. The conformation of inhibited Sec61 is optimal for substrate engagement, with mycolactone wedging open the cytosolic side of the lateral gate. The inability of mycolactone-inhibited Sec61 to effectively transport substrate proteins implies that signal peptides and transmembrane domains pass through the site occupied by mycolactone. The pathway for the insertion of a transmembrane peptide helix into the membrane ,assisted by the Sec61α channel, has been examined (Gao and Zhang 2024).

The SecY halves and YidC share a fold comprising a three-helix bundle interrupted by a helical hairpin. In YidC, this hairpin is cytoplasmic and facilitates substrate delivery, whereas in SecY, it is transmembrane and forms the substrate-binding lateral gate helices. In both transporters, the three-helix bundle forms a protein-conducting hydrophilic groove delimited by a conserved hydrophobic residue (Lewis and Hegde 2021). Based on these similarities, the authors proposed that SecY originated as a YidC homolog which formed a channel by juxtaposing two hydrophilic grooves in an antiparallel homodimer. They found that archaeal YidC and its eukaryotic descendants use this same dimerisation interface to heterodimerize with a conserved partner. YidC's sufficiency for the function of simple cells is suggested by the results of reductive evolution in mitochondria and plastids, which tend to retain SecY only if they require translocation of large hydrophilic domains (Lewis and Hegde 2021).

General secretory pathway-assisted proteins include TRAP (translocon-associated protein complex) of 286 aas and 2 very hydrophobic TMSs near the N- and C-termini of the protein, is called SsrA, subunit alpha gene SSR1 (TRAPA). It facilitates the activity of the translocon (Shao 2023). Another is designated TRAM (translocting chain-associating membrane protein (Shao 2023). These accessory proteins facilitate the activities of the eukaryotic secretory pathway. In fact, Sec61 alone is insufficient to insert semi-hydrophilic segments into the membrane and needs to work with dedicated membrane chaperones. Three such membrane chaperones have been described in the literature - the ER membrane protein complex (EMC), the TMCO1 complex, and the PAT complex. Structural studies of these membrane chaperones have revealed their overall architecture, multi-subunit assembly, putative substrate transmembrane helix-binding pockets, and cooperative mechanisms with the ribosome and Sec61 translocon (Bai and Li 2023).

Beyond the Sec61 channel, a number of accessory factors co-translationally modify the polypeptide, facilitate membrane protein biogenesis, or facilitate secretion through Sec61. The two major modification factors are OST and the signal peptidase complex (SPC), which mediate co-translational N-linked glycosylation and SP cleavage, respectively. Based on recent structural and functional studies and consistent with genetic co-dependency analyses. Four protein complexes are assigned to co-translational membrane protein biogenesis: EMC, PAT, GEL, and BOS. EMC is a 9-or 10 protein complex (TC# 3.A.27.1.1) conserved across eukaryotes and implicated in diverse aspects of membrane protein biogenesis (Lewis et al. 2024). At least one main function of EMC is to facilitate insertion of TMSs close to the N- or C-terminus. This includes post-translational insertion of tail-anchored proteins, post-translational insertion of the final TMS of some multipass membrane proteins, and co-translational insertion of SAs in the Nexo topology (N-terminus facing the exoplasmic side of the membrane). This insertase function is thought to involve its core EMC3 subunit, which is a member of the Oxa1 family of insertases.

The PAT, GEL, and BOS complexes are recruited to the ribosome-Sec61 complex at a later stage of multipass biogenesis to form the multipass translocon (MPT). The MPT is thought to facilitate membrane protein biogenesis by a combination of TMD insertion, chaperoning, and shielding (Lewis et al. 2024). The MPT-mediated insertion reaction is thought to operate on pairs of TMSs connected by a short translocated loop. This insertion might be facilitated by the GEL complex, whose TMCO1 subunit is another member of the Oxa1 family, and does not seem to rely on the lateral gate of the Sec61 complex. TMSs with partially polar character are thought to be chaperoned by the PAT complex via an amphiphilic surface on its Asterix subunit. The function of the BOS complex is unclear, but its contacts with Sec61 and the ribosome may facilitate MPT assembly or stability. The PAT, GEL, and BOS complexes together form a horseshoe-shaped lipid-filled cavity, speculated to be the site of multipass membrane protein folding (Smalinskaitė and Hegde 2023).

Three factors are linked to co-translational Sec61-mediated secretion: TRAM, TRAP, and RAMP4 (also called SERP1, known as Ysy6 in yeast). Both TRAP and RAMP4 are tightly associated near-stoichiometrically with ER-localised ribosome-Sec61 complexes from pancreas. TRAM, although not tightly associated with ribosomes, can be crosslinked to SPs and TMDs at a point when they are at Sec61’s lateral gate. Depletion of TRAM or TRAP reduces the capability of some SPs to successfully initiate translocation through Sec61 in vitro, placing their function at an early gating step. The role of RAMP4 is largely unclear, but it can be crosslinked to nascent chains translocating through Sec61 (Lewis et al. 2024).

Both OST and MPT factors dynamically and heterogeneously associate at their overlapping sites behind Sec61. TMSs sample multiple environments such as the lateral gate, intramembrane chaperones, and the surrounding lipid. Hence, a substrate stalled at a single point during elongation can form multiple RTCs. Improvements in cryo-EM imaging and particle classification allow sample heterogeneity to be resolved into multiple discrete density maps. When combined with rapid advances in structure prediction, these maps can be fitted with reliable models. Using this approach, present structures of a TMS insertion intermediate at Sec61’s lateral gate, RAMP4 and TRAP within RTCs, and a new configuration of ribosomal protein uL22 that forms contacts with Sec61 and the nascent substrate (Lewis et al. 2024).

The IISP complex catalyzes two-step protein export as follows:

ATP + pmf + unfolded protein (cytoplasm) ADP + Pi + unfolded protein (periplasm or cytoplasmic membrane)